cylindrospermopsin
Mus musculus, Comparative Toxicogenomics Database, MeSH C089595

Cylindrospermopsin results in increased expression of mRNA:
- C3, Cfh, Cyp2a4, Echs1, Ehhadh, Fga, Fth1, Gclc, Gstm5, Hpx, Nfe2l2, Orm1, Prdx1, Rpl10, Rpl10a, Rpl11, Rpl12, Rpl13a, Rpl15, Rpl18, Rpl18a, Rpl19, Rpl23, Rpl23a, Rpl26, Rpl27, Rpl27a, Rpl31, Rpl34, Rpl37, Rpl37a, Rpl38, Rpl39, Rpl4, Rpl41, Rpl5, Rpl6, Rpl7, Rpl7a, Rpl8, Rpl9, Rplp2, Rps3, Rps3a1, Rps5, Rps6, Rps7, Sqstm1, Txn1 (PMID 20936652)

Cylindrospermopsin results in decreased expression of mRNA:
- Akr1c6, C4b, C9, Cyp1a2, Cyp2b10, Cyp2c29, Cyp2c50, Cyp2c70, Cyp2e1, Cyp2j5, Eci1, Ephx2, F10, Fabp1, Fgb, Gsta3, Gstt1, Hadh, Hamp2, Pecr, Plg, Proc, SERPINA1, Serpinf1, Slc27a2, Slc27a5, Ugt1a7c, Ugt2b1, Ugt2b36 (PMID 20936652)

Effects on cell and tissue processes:
- cylindrospermopsin results in increased cell death, in Hepatocytes, Cells, Cultured (PMID 16020200)
- cylindrospermopsin metabolite results in increased micronucleus organization, in Lymphocytes, Cell Line, Tumor (PMID 30240729)
- cylindrospermopsin results in increased positive regulation of cell death, in Liver (PMID 20936652)
